Pathway: L-histidine biosynthesis
Organism: Escherichia coli (strain K12)

Class: Amino-acid biosynthesis

Sub-pathway: L-histidine from 5-phospho-alpha-D-ribose 1-diphosphate
Step 1 of 9: ATP phosphoribosyltransferase, gene hisG (b2019), UniProt P60757, EC 2.4.2.17
  1-(5-phospho-beta-D-ribosyl)-ATP + diphosphate = 5-phospho-alpha-D-ribose 1-diphosphate + ATP [RHEA:18473] PMID:4909873
  Cofactors: Mg(2+)
  Regulation: Feedback inhibited by histidine. Also inhibited by AMP and PR-ATP.
  Location: Cytoplasm
  Function: Catalyzes the condensation of ATP and 5-phosphoribose 1-diphosphate to form N'-(5'-phosphoribosyl)-ATP (PR-ATP). Has a crucial role in the pathway because the rate of histidine biosynthesis seems to be controlled primarily by regulation of HisG enzymatic activity.
  Evidence for the pathway: experimental (PMID:4909873)
Step 2 of 9: Histidine biosynthesis bifunctional protein HisIE, gene hisI (b2026), UniProt P06989, EC 3.5.4.19, 3.6.1.31
  1-(5-phospho-beta-D-ribosyl)-ATP + H2O = 1-(5-phospho-beta-D-ribosyl)-5'-AMP + diphosphate + H(+) [RHEA:22828]
  1-(5-phospho-beta-D-ribosyl)-5'-AMP + H2O = 1-(5-phospho-beta-D-ribosyl)-5-[(5-phospho-beta-D-ribosylamino)methylideneamino]imidazole-4-carboxamide [RHEA:20049]
  Location: Cytoplasm
Step 3 of 9: Histidine biosynthesis bifunctional protein HisIE, gene hisI (b2026), UniProt P06989, EC 3.5.4.19, 3.6.1.31
  1-(5-phospho-beta-D-ribosyl)-ATP + H2O = 1-(5-phospho-beta-D-ribosyl)-5'-AMP + diphosphate + H(+) [RHEA:22828]
  1-(5-phospho-beta-D-ribosyl)-5'-AMP + H2O = 1-(5-phospho-beta-D-ribosyl)-5-[(5-phospho-beta-D-ribosylamino)methylideneamino]imidazole-4-carboxamide [RHEA:20049]
  Location: Cytoplasm
Step 4 of 9: 1-(5-phosphoribosyl)-5-[(5-phosphoribosylamino)methylideneamino] imidazole-4-carboxamide isomerase, gene hisA (b2024), UniProt P10371, EC 5.3.1.16
  1-(5-phospho-beta-D-ribosyl)-5-[(5-phospho-beta-D-ribosylamino)methylideneamino]imidazole-4-carboxamide = 5-[(5-phospho-1-deoxy-D-ribulos-1-ylimino)methylamino]-1-(5-phospho-beta-D-ribosyl)imidazole-4-carboxamide [RHEA:15469]
  Location: Cytoplasm
Step 5 of 9: Imidazole glycerol phosphate synthase subunit HisF, gene hisF (b2025), UniProt P60664, EC 4.3.2.10
  5-[(5-phospho-1-deoxy-D-ribulos-1-ylimino)methylamino]-1-(5-phospho-beta-D-ribosyl)imidazole-4-carboxamide + L-glutamine = D-erythro-1-(imidazol-4-yl)glycerol 3-phosphate + 5-amino-1-(5-phospho-beta-D-ribosyl)imidazole-4-carboxamide + L-glutamate + H(+) [RHEA:24793] PMID:8494895
  Location: Cytoplasm
Step 5 of 9: Imidazole glycerol phosphate synthase subunit HisH, gene hisH (b2023), UniProt P60595, EC 4.3.2.10, 3.5.1.2
  5-[(5-phospho-1-deoxy-D-ribulos-1-ylimino)methylamino]-1-(5-phospho-beta-D-ribosyl)imidazole-4-carboxamide + L-glutamine = D-erythro-1-(imidazol-4-yl)glycerol 3-phosphate + 5-amino-1-(5-phospho-beta-D-ribosyl)imidazole-4-carboxamide + L-glutamate + H(+) [RHEA:24793] PMID:8494895
  L-glutamine + H2O = L-glutamate + NH4(+) [RHEA:15889] PMID:8494895
  Location: Cytoplasm
Step 6 of 9: Histidine biosynthesis bifunctional protein HisB, gene hisB (b2022), UniProt P06987, EC 3.1.3.15, 4.2.1.19
  D-erythro-1-(imidazol-4-yl)glycerol 3-phosphate = 3-(imidazol-4-yl)-2-oxopropyl phosphate + H2O [RHEA:11040]
  L-histidinol phosphate + H2O = L-histidinol + phosphate [RHEA:14465]
  Cofactors: Mg(2+), Zn(2+)
  Location: Cytoplasm
  Evidence for the pathway: by sequence model
Step 7 of 9: Histidinol-phosphate aminotransferase, gene hisC (b2021), UniProt P06986, EC 2.6.1.9
  L-histidinol phosphate + 2-oxoglutarate = 3-(imidazol-4-yl)-2-oxopropyl phosphate + L-glutamate [RHEA:23744] PMID:2999081
  Cofactors: pyridoxal 5'-phosphate
  Evidence for the pathway: experimental (PMID:2999081)
Step 8 of 9: Histidine biosynthesis bifunctional protein HisB, gene hisB (b2022), UniProt P06987, EC 3.1.3.15, 4.2.1.19
  D-erythro-1-(imidazol-4-yl)glycerol 3-phosphate = 3-(imidazol-4-yl)-2-oxopropyl phosphate + H2O [RHEA:11040]
  L-histidinol phosphate + H2O = L-histidinol + phosphate [RHEA:14465]
  Cofactors: Mg(2+), Zn(2+)
  Location: Cytoplasm
  Evidence for the pathway: by sequence model
Step 9 of 9: Histidinol dehydrogenase, gene hisD (b2020), UniProt P06988, EC 1.1.1.23
  L-histidinol + 2 NAD(+) + H2O = L-histidine + 2 NADH + 3 H(+) [RHEA:20641]
  Cofactors: Zn(2+)
  Evidence for the pathway: by sequence model
